Text mining of the figure suggests these Homo sapiens genes: DDC, FADD, TAB2

Caption: Silkworm immune response against Gram-negative bacteria through α-helical cationic AMPs. In B. mori L., Gram-negative bacteria or meso-diaminopimelic acid (DAP)-type peptidoglycan recognized by both pattern recognition receptors (PRRs), peptidoglycan recognition protein (PGRP)-LC (membrane-associated) and peptidoglycan recognition protein (PGRP)-LE (cytosolic) triggers sequential activation of melanization (1) and AMP production by IMD pathway (2), respectively. Melanin formation starts with the activation of the serine-protease cascade, which leads to the activation of the prophenoloxidase-activating enzyme (PPAE). The prophenoloxidase-activating enzyme (PPAE) helps to activate the phenoloxidase (PO) from prophenoloxidase (Pro-PO) (inactive). PO is actively involved in the melanization process through the formation of intermediate quinone products with the help of dopa decarboxylase (DDC) and dopachrome conversion enzyme (DCE). Serpin (serine protease inhibitor) inhibits PO formation. By contrast, the Imd pathway is also involved in AMP production upon Gram-negative bacteria infection. Polymeric DAP‐type peptidoglycan (Poly-PGN) binds to PGRP-LC protein (dimer), and monomeric DAP‐type peptidoglycan (Mono-PGN) binds to PGRP-LE protein. Extra and intracellular PGRP-LE activate the PGRP-LC dependent and independent Imd pathway, respectively. Imd interacts with FADD (Fas-associated protein with death domain) that, subsequently, recruits the caspase DREDD (FADD-death-related ced-3/Nedd2-like protein). DREDD cleaves Imd, which is then activated by K63-ubiquitination. The K63-polyubiquitin chains connect with TAB2 (TAK1-associated binding protein (2) to recruit and activate the TAK1 (transforming growth factor-beta (TGF-β)-activated kinase (1).TAK1 subsequently activates the IKK (inhibitor of B kinase) complex, which phosphorylates the NF-κB-like nuclear factor Relish. Free Relish moves into the nucleus and stimulates the transcriptionof AMP coding genes. AMPs produced during immunization with P. aeruginosa could cause bacterial cell death through two possible mechanisms, i.e., bacterial cell membrane damage (3) and intracellular killing (4) by interaction with intracellular targets to compromise cell viability (Created with BioRender.com).
Paper: Antimicrobial potential of a ponericin-like peptide isolated from Bombyx mori L. hemolymph in response to Pseudomonas aeruginosa infection. Jannatun Nesa, et al. Sci Rep. 2022;12:15493. PMC9477818, F1
Pathway figure: Antimicrobial potential of a ponericin-like peptide isolated from Bombyx mori L. hemolymph in response to Pseudomonas aeruginosa infection
